A KEGG ortholog group

Pathways
Wnt signaling pathway (map04310)

This ortholog is pigment epithelium-derived factor.
KEGG ortholog K19614
Symbol: SERPINF1, PEDF

Genes in model organisms
Homo sapiens (human): SERPINF1
Mus musculus (house mouse): Serpinf1
Rattus norvegicus (rat): Serpinf1
Danio rerio (zebrafish): serpinf1
